Reaction: ATP + G7345-MONOMER = ADP + MONOMER0-4141
Not balanced or not checked.

The same reaction in each source database:
- ModelSEED: ATP + G7345-MONOMER = ADP + MONOMER0-4141

Names: RXN0-6388.c

Source identifiers: ModelSEED rxn28739
MetaNetX MNXR178477
